ModelSEED biochemistry: compounds

chlorophyll f' (cpd34041): formula C55H70MgN4O6, charge 0, mass 906.478; SMILES C=CC1:C(C=O):C2:C:C3:[N]4->[Mg]56[N]:2:C:1:C:C1:C(C):C(CC):C(:C:C2:C(C):C7:C(:C(:C:4[C@@H](CCC(=O)OC/C=C(\C)CCC[C@H](C)CCC[C@H](C)CCCC(C)C)[C@@H]3C)C(C(=O)OC)C7=O):[N]:25):[N]:1~6; MetaCyc CPD-18898
7,8-dihydrofolate triglutamate (cpd34044): formula C29H31N9O12, charge -4, mass 697.617; SMILES Nc1nc2c(c(=O)[nH]1)N=C(CNc1ccc(C(=O)N[C@@H](CCC(=O)N[C@@H](CCC(=O)N[C@@H](CCC(=O)[O-])C(=O)[O-])C(=O)[O-])C(=O)[O-])cc1)CN2; InChIKey JINPWSROQBUIEG-BZSNNMDCSA-J; synonyms 7,8-dihydropteroyl triglutamate; MetaCyc CPD-17110
beta-L-idopyranose (cpd34045): formula C6H12O6, charge 0, mass 180.157; SMILES OC[C@@H]1O[C@H](O)[C@H](O)[C@@H](O)[C@@H]1O; InChIKey WQZGKKKJIJFFOK-ZSNZIGRDSA-N; MetaCyc CPD-18461
(2E,4E,6E)-2,4,6-octatrienoic acid (cpd34046): formula C8H9O2, charge -1, mass 137.158; SMILES C/C=C/C=C/C=C/C(=O)[O-]; InChIKey IAAPVNQZSBLWKH-ICDJNDDTSA-M; synonyms (2E,4E,6E)-oct-2,4,6-trienoate; 2,4,6-octatrienoate; 2,4,6-octatrienoic acid; octa-2,4,6-trienoic acid; MetaCyc CPD-16939; reaction: ATP + 2-amino-3-hydroxycyclopent-2-enone + (2E,4E,6E)-2,4,6-octatrienoic acid <=> PPi + AMP + H+ + 2,4,6-octatrienyl-2-amino-3-hydroxycyclopent-2-enone (rxn46738)
phosphatidylethanolamine (1-cis-vaccenoyl, 2-palmitoleoyl) (cpd34047): formula C39H74NO8P, charge 0, mass 715.989; SMILES CCCCCC/C=C\CCCCCCCCCC(=O)OC[C@H](COP(=O)([O-])OCC[NH3+])OC(=O)CCCCCCC/C=C\CCCCCC; InChIKey SPKIMNVTCJNMOI-RLSIPVDZSA-N; MetaCyc CPD-18368
GGSPP (cpd34048): formula C20H34O6P2S, charge -2, mass 463.485; SMILES CC(C)=CCC/C(C)=C/CC/C(C)=C/CC/C(C)=C/CSP(=O)([O-])OP(=O)([O-])O; InChIKey BUSOKXFDTDWPOS-QIRCYJPOSA-L; synonyms geranylgeranyl thiodiphosphate; MetaCyc CPD-21236
(R)-1,3-diphenyl-pentane-1,4-dione (cpd34049): formula C17H16O2, charge 0, mass 252.312; SMILES CC(=O)[C@H](CC(=O)c1ccccc1)c1ccccc1; InChIKey ZBFQDRYTVCCMSY-INIZCTEOSA-N; MetaCyc CPD-17002; reaction: Pyruvate + H+ + Chalcone => CO2 + (R)-1,3-diphenyl-pentane-1,4-dione (rxn40519)
(3S,22S)-2,3:22,23-diepoxy-2,3,22,23-tetrahydrosqualene (cpd34051): formula C30H50O2, charge 0, mass 442.724; SMILES C/C(=C\CC/C=C(\C)CC/C=C(\C)CC[C@@H]1OC1(C)C)CC/C=C(\C)CC[C@@H]1OC1(C)C; InChIKey KABSNIWLJXCBGG-OQSIWNGOSA-N; synonyms (2S,2'S)-2,2'-[(3E,7E,11E,15E)-3,7,12,16-tetramethyloctadeca-3,7,11,15-tetraene-1,18-diyl]bis(3,3-dimethyloxirane); (3S,22S)-2,3:22,23-dioxidosqualene; MetaCyc CPD-20473; ChEBI 138307; reaction: (3S,22S)-2,3:22,23-diepoxy-2,3,22,23-tetrahydrosqualene => (21S)-21,22-epoxypolypoda-8(26)-13,17-trien-3beta-ol (rxn41186)
2-methylpiperidine (cpd34052): formula C6H14N, charge 1, mass 99.175; SMILES CC1CCCC[NH2+]1; InChIKey NNWUEBIEOFQMSS-UHFFFAOYSA-O; synonyms 2-pipecoline; alpha-pipecoline; MetaCyc CPD-19595
N,N',N'',N''',N'''',N'''''-hexaacetyl chitohexaose (cpd34053): formula C48H80N6O31, charge 0, mass 1237.182; SMILES CC(=O)N[C@H]1[C@H](O[C@H]2[C@H](O)[C@@H](NC(C)=O)[C@H](O[C@H]3[C@H](O)[C@@H](NC(C)=O)C(O)O[C@@H]3CO)O[C@@H]2CO)O[C@H](CO)[C@@H](O[C@@H]2O[C@H](CO)[C@@H](O[C@@H]3O[C@H](CO)[C@@H](O[C@@H]4O[C@H](CO)[C@@H](O)[C@H](O)[C@H]4NC(C)=O)[C@H](O)[C@H]3NC(C)=O)[C@H](O)[C@H]2NC(C)=O)[C@@H]1O; InChIKey GVTXKCFKWGVHBK-SDEUBOORSA-N; synonyms chitohexaose; hexa-N-acetyl chitohexaose; MetaCyc CPD-19300
quercetin 4'-glucuronide (cpd34054): formula C21H16O13, charge -2, mass 476.35; SMILES O=C([O-])[C@H]1O[C@@H](Oc2ccc(-c3oc4cc([O-])cc(O)c4c(=O)c3O)cc2O)[C@H](O)[C@@H](O)[C@@H]1O; InChIKey OUQZCILJSVDJFB-JENRNSKYSA-L; MetaCyc CPD-20481
N-acetyl-muramoyl-(L-alanyl-gamma-D-glutamyl-L-lysyl-D-alanine) (cpd34055): formula C28H47N6O14, charge -1, mass 691.711; SMILES CC(=O)N[C@H]1C(O)O[C@H](CO)[C@@H](O)[C@@H]1O[C@H](C)C(=O)N[C@@H](C)C(=O)N[C@H](CCC(=O)N[C@@H](CCCC[NH3+])C(=O)N[C@H](C)C(=O)[O-])C(=O)[O-]; InChIKey KJVAVFINNPJDHE-SJQUVFAWSA-M; synonyms NAM-(L-Ala-D-isoGlu-L-Lys-D-Ala; NAM-tetrapeptide; MetaCyc CPD-20757; reaction: H2O + N-acetyl-muramoyl-(L-alanyl-gamma-D-glutamyl-L-lysyl-D-alanyl-D-alanine) <=> D-Alanine + N-acetyl-muramoyl-(L-alanyl-gamma-D-glutamyl-L-lysyl-D-alanine) (rxn41831)
3-(2,4-Difluorophenyl)-1-{5-[(4,5-diphenyl-1H-imidazol-2-yl)sulfanyl]pentyl}-1-heptylurea (cpd34056): formula C34H40F2N4OS, charge 0, mass 590.773; SMILES CCCCCCCN(CCCCCSc1nc(-c2ccccc2)c(-c2ccccc2)[nH]1)C(=O)Nc1ccc(F)cc1F; InChIKey TVXOXGBTADZYCZ-UHFFFAOYSA-N; synonyms dup 128; lecimibide; MetaCyc CPD-16493
2-pyrrolidinone (cpd34059): formula C4H7NO, charge 0, mass 85.105; SMILES O=C1CCCN1; InChIKey HNJBEVLQSNELDL-UHFFFAOYSA-N; synonyms 2-pyrrolidone; pyrrolidin-2-on; pyrrolidin-2-one; MetaCyc CPD-19607
CGA 214372 (cpd34062): formula C16H18N2O2, charge 0, mass 270.33; SMILES COC(=O)c1cncn1[C@H]1c2ccccc2CC1(C)C; InChIKey LDWLDRDKNBEKMZ-AWEZNQCLSA-N; synonyms S-(-)-methyl-1-(2,2-dimethylindan-1-yl)-imidazole-5-carboxylate; methyl-1-(2,2-dimethylindan-1S-yl)-imidazole-5-carboxylate; MetaCyc CPD-19593
1-17:0-2-lysophosphatidylcholine (cpd34063): formula C25H52NO7P, charge 0, mass 509.662; SMILES CCCCCCCCCCCCCCCCC(=O)OC[C@@H](O)COP(=O)([O-])OCC[N+](C)(C)C; InChIKey SRRQPVVYXBTRQK-XMMPIXPASA-N; synonyms (2R)-3-(heptadecanoyloxy)-2-hydroxypropyl 2-(trimethylammonio)ethyl phosphate; 1-17:0-lysoPC; 1-Heptadecanoyl-glycero-3-phosphocholine; 1-heptadecanoyl-sn-glycero-3-phosphocholine; 1-heptadecanoylglycerophosphocholine; 1-margaroyl-sn-glycero-3-phosphocholine; 1-margaroyl-GPC; 1-margaroyl-GPC (17:0); MetaCyc CPD-20404; ChEBI 74340; reaction: H2O + 1-heptadecanoyl-2-(5Z,8Z,11Z,14Z-eicosatetraenoyl)-sn-glycero-3-phosphocholine => H+ + Arachidonate + 1-17:0-2-lysophosphatidylcholine (rxn51933)
cheilanthenediol (cpd34066): formula C25H44O2, charge 0, mass 376.621; SMILES C/C(=C/CO)CC[C@@H]1C(C)(O)CCC2[C@@]3(C)CCCC(C)(C)C3CC[C@]21C; InChIKey PDRNQNQJDMLWPU-BBOBWQFGSA-N; MetaCyc CPD-16975
N-[(2S,3S,4R,5S,6R)-4,5-dihydroxy-6-{4-[(E)-2-isocyanoethenyl]phenoxy}-2-methyloxan-3-yl]acetamide (cpd34069): formula C17H20N2O5, charge 0, mass 332.355; SMILES [C-]#[N+]/C=C/c1ccc(O[C@H]2O[C@@H](C)[C@@H](NC(C)=O)[C@@H](O)[C@@H]2O)cc1; InChIKey WQBVZBBQNNMLLX-YFFNFLMJSA-N; synonyms rhabduscin; MetaCyc CPD-20771; reaction: (E)-4-(2-isocyanovinyl)phenol + UDP-4-acetamido-4,6-dideoxy-alpha-L-galactose <=> UDP + H+ + N-[(2S,3S,4R,5S,6R)-4,5-dihydroxy-6-{4-[(E)-2-isocyanoethenyl]phenoxy}-2-methyloxan-3-yl]acetamide (rxn41632)
2,3-dehydro-homo-UWM6 (cpd34072): formula C20H18O5, charge 0, mass 338.359; SMILES CC=C1CC(=O)[C@@H]2c3cc4cccc(O)c4c(O)c3C(=O)C[C@]2(O)C1; InChIKey ORQJQHTUDQYIMG-AZUAARDMSA-N; synonyms homo-prejadomycin; MetaCyc CPD-18168; reaction: homo-UWM6 => H2O + 2,3-dehydro-homo-UWM6 (rxn46641)
brevianamide A (cpd34076): formula C21H23N3O3, charge 0, mass 365.431; SMILES CC1(C)[C@@H]2CC34CCCN3C(=O)C2(C[C@]12Nc1ccccc1C2=O)NC4=O; InChIKey MWOFPQAPILIIPR-XJPVNGNMSA-N; MetaCyc CPD-15274
1,6,8-tribromooxanthrene-2,3-diol (cpd34080): formula C12H5Br3O4, charge 0, mass 452.881; SMILES Oc1cc2c(c(Br)c1O)Oc1cc(Br)cc(Br)c1O2; InChIKey CQCMFTKOUOOLRY-UHFFFAOYSA-N; MetaCyc CPD-20599
B12c (cpd34081): formula C62H88CoN14O16P+3, charge 3, mass 1375.365; SMILES CC1=C2[N]3[C@@H]4[C@H](CC(N)=O)[C@@]2(C)CCC(=O)NC[C@H](C)OP(=O)([O-])O[C@H]2[C@@H](O)[C@H](O[C@@H]2CO)n2c[n+](c5cc(C)c(C)cc52)[Co+3]325([O]N=O)<-[N]3=C1[C@@H](CCC(N)=O)C(C)(C)C3=CC1=[N]->2C(=C(C)C2=[N]->5[C@]4(C)[C@@](C)(CC(N)=O)[C@@H]2CCC(N)=O)[C@@](C)(CC(N)=O)[C@@H]1CCC(N)=O; InChIKey JQUJPKQDKJXFOF-QBOHGLHMSA-N; synonyms Coalpha-[alpha-(5,6-dimethylbenzimidazolyl)]-Cobeta-nitritocobamide; nitritocob(III)alamin; nitritocobalamin; MetaCyc CPD-18324
methanofuran d (cpd34085): formula C49H62N9O23, charge -5, mass 1145.075; SMILES [NH3+]Cc1cc(COc2ccc(CCNC(=O)CC[C@H](NC(=O)CC[C@H](NC(=O)CC[C@H](NC(=O)CC[C@H](NC(=O)CC[C@H](NC(=O)CC[C@H](NC(=O)CC[C@H]([NH3+])C(=O)[O-])C(=O)[O-])C(=O)[O-])C(=O)[O-])C(=O)[O-])C(=O)[O-])C(=O)[O-])cc2)co1; InChIKey SVNKGCXYEYYHLT-POFDKVPJSA-I; MetaCyc methanofuran-d; reaction: 6 H2O + methanofuran d => 6 L-Glutamate + 4-[N-gamma-L-glutamyl-)-p-(beta-aminoethyl)phenoxy-methyl]-2-(aminomethyl)furan (rxn45023)
A201A (cpd34088): formula C37H50N6O14, charge 0, mass 802.834; SMILES CO[C@@H]1[C@H](C)[C@@H](OCC(=O)[C@H]2O[C@@H](Oc3ccc(/C=C(\C)C(=O)N[C@H]4[C@@H](O)[C@H](n5cnc6c(N(C)C)ncnc65)O[C@@H]4CO)cc3O)[C@@H](O)[C@@H]2O)O[C@@H](C)[C@H]1OC; InChIKey NNAYAGCYEIUGRC-CKMIHJLVSA-N; MetaCyc CPD-15352
16,19-dihydroxyandro-4-stene-3,17-dione (cpd34093): formula C19H26O4, charge 0, mass 318.412; SMILES C[C@]12CC[C@H]3[C@@H](CCC4=CC(=O)CC[C@@]43CO)[C@@H]1C[C@@H](O)C2=O; InChIKey AWFCHTZPCGZPQD-ROSLGNJOSA-N; synonyms 16,19-dihydroxyandrostenedione; MetaCyc CPD-15605
guaiacol 2-O-beta-D-glucopyranosyl-(1 -> 2)-[O-beta-D-xylopyranosyl-(1 -> 6)]-O-beta-D-glucopyranoside (cpd34094): formula C24H36O16, charge 0, mass 580.539; SMILES COc1ccccc1O[C@@H]1O[C@H](CO[C@@H]2OC[C@@H](O)[C@H](O)[C@H]2O)[C@@H](O)[C@H](O)[C@H]1O[C@@H]1O[C@H](CO)[C@@H](O)[C@H](O)[C@H]1O; InChIKey JHUWCOQIKDJHGC-XTKNNOLBSA-N; synonyms guaiacyl-6-O-beta-D-xylopyranosyl-1,2-beta-D-diglucopyranoside; guaiacyl-GXG; MetaCyc CPD-19196; reaction: UDP-glucose + guaiacol O-beta-D-xylopyranosyl-(1->6)-O-beta-D-glucopyranoside <=> UDP + H+ + guaiacol 2-O-beta-D-glucopyranosyl-(1 -> 2)-[O-beta-D-xylopyranosyl-(1 -> 6)]-O-beta-D-glucopyranoside (rxn57251)
drosopterin (cpd34095): formula C15H16N10O2, charge 0, mass 368.357; SMILES CC1=C2N=c3c(nc(N)[nH]c3=O)=NCC2C2CNc3nc(N)[nH]c(=O)c3N12; InChIKey YQZKTYLJVUNTLT-UHFFFAOYSA-N; MetaCyc CPD-16456; reaction: Pyrimidodiazepine + 7,8-dihydropterin <=> H2O + drosopterin (rxn41599)
(9Z,12Z,15Z,18Z,21Z)-tetracosa-9,12,15,18,21-pentaenoic acid (cpd34096): formula C24H37O2, charge -1, mass 357.555; SMILES CC/C=C\C/C=C\C/C=C\C/C=C\C/C=C\CCCCCCCC(=O)[O-]; InChIKey NPTIBOCVSPURCS-JLNKQSITSA-M; synonyms (9Z,12Z,15Z,18Z,21Z)-tetracosa-9,12,15,18,21-pentenoate; (9Z,12Z,15Z,18Z,21Z)-tetracosapentaenoate; all-cis-9,12,15,18,21-tetracosapentaenoate; tetracosapentaenoate; tetracosapentaenoic acid; MetaCyc CPD-17330
(o-(2,6-dichloro-4-hydroxyanilino)phenyl)acetic acid (cpd34097): formula C14H10Cl2NO3, charge -1, mass 312.152; SMILES O=C([O-])Cc1ccccc1Nc1c(Cl)cc(O)cc1Cl; InChIKey KGVXVPRLBMWZLG-UHFFFAOYSA-M; synonyms 4'-hydroxy diclofenac; 4'-hydroxydiclofenac; MetaCyc CPD-20607; reaction: O2 + Diclofenac + Reduced flavin <=> H2O + H+ + Flavin + (o-(2,6-dichloro-4-hydroxyanilino)phenyl)acetic acid (rxn44024)
6-O-demethyl-10-deoxyfusarubin (cpd34098): formula C14H11O6, charge -1, mass 276.245; SMILES CC1(O)Cc2cc3c(c(O)c2CO1)C(=O)[CH-]C(=O)C3=O; InChIKey QKMOOGCWBUMVRH-UHFFFAOYSA-N; MetaCyc CPD-18193
5-hydroxy-alpha-gurjunene (cpd34099): formula C15H26O, charge 0, mass 222.37; SMILES CC1CC[C@@H]2[C@H](C)CC[C@@H]3[C@@H](C3(C)C)C12O; InChIKey OHFMYRJCMYNZKO-KUKPGQNJSA-N; synonyms (1aR,4R,4aR,7bS)-1,1,4,7-tetramethyldecahydro-7aH-cyclopropa[e]azulen-7a-ol; MetaCyc CPD-20252; ChEBI 138167; reaction: H2O + Farnesyldiphosphate => PPi + 5-hydroxy-alpha-gurjunene (rxn47338)
GDP-6-deoxy-L-gluco-heptose (cpd34100): formula C17H25N5O16P2, charge -2, mass 617.356; SMILES Nc1nc2c(ncn2[C@@H]2O[C@H](COP(=O)([O-])OP(=O)([O-])O[C@H]3O[C@@H](CCO)[C@@H](O)[C@@H](O)[C@@H]3O)[C@@H](O)[C@H]2O)c(=O)[nH]1; InChIKey VDPAWTVPGFAPPP-OJJATVERSA-L; MetaCyc CPD-17419; reaction: NADPH + H+ + GDP-6-deoxy-4-keto-L-xylo-heptose <=> NADP + GDP-6-deoxy-L-gluco-heptose (rxn44731)
2Z,4E-alpha-ionylideneethane (cpd34101): formula C15H24, charge 0, mass 204.355; SMILES C/C=C(C)\C=C\[C@H]1C(C)=CCCC1(C)C; InChIKey IWKFTSBVCOXJTI-GORXRUJGSA-N; MetaCyc CPD-20099
4-phenylchromene (cpd34104): formula C15H12O, charge 0, mass 208.259; SMILES C1=C(c2ccccc2)c2ccccc2OC1; InChIKey FVLQEFBCRZSAQO-UHFFFAOYSA-N; MetaCyc CPD-15823